Organism: Treponema pallidum (strain DSM 117211 / Nichols)

Sub-pathway: AMP from ADP
Step 1 of 1: Adenylate kinase, gene adk (TP_0595), UniProt O83604, EC 2.7.4.3
  AMP + ATP = 2 ADP [RHEA:12973]
  Location: Cytoplasm
  Function: Catalyzes the reversible transfer of the terminal phosphate group between ATP and AMP. Plays an important role in cellular energy homeostasis and in adenine nucleotide metabolism.
  Evidence for the pathway: by sequence model

Sub-pathway: AMP from adenine
Step 1 of 1: Adenine phosphoribosyltransferase, gene apt (TP_1039), UniProt O84001, EC 2.4.2.7
  AMP + diphosphate = 5-phospho-alpha-D-ribose 1-diphosphate + adenine [RHEA:16609]
  Location: Cytoplasm
  Function: Catalyzes a salvage reaction resulting in the formation of AMP, that is energically less costly than de novo synthesis.
  Evidence for the pathway: by sequence model

Pathway: AMP biosynthesis via salvage pathway (purine metabolism) in Treponema pallidum (strain DSM 117211 / Nichols).
